Reaction: Alkanesulfonate + H2O + 2 Oxidized ferredoxin <=> Aldehyde + Sulfite + 2 Reduced ferredoxin
KEGG reaction R13385

Equation
Alkanesulfonate + H2O + 2 Oxidized ferredoxin <=> Aldehyde + Sulfite + 2 Reduced ferredoxin

Compounds
* H2O (C00001, H2O)
* Aldehyde (C00071, CHOR)
* Sulfite (C00094, H2SO3)
* Reduced ferredoxin (C00138)
* Oxidized ferredoxin (C00139)
* Alkanesulfonate (C15521, CH3O3SR)

Substrate-product pairs
* Aldehyde / Alkanesulfonate (RC01779)

Enzymes
* aliphatic sulfonate oxidoreductase (EC 1.97.1.13)

Comment
* the first step of two-step reaction (see R13387, R13385+R13386)
